Phosphoserine aminotransferase (gene PSAT1, UniProt P10658, HMDBP12846); also called PSAT, Endometrial progesterone-induced protein, Phosphohydroxythreonine aminotransferase, EPIP

Organism: Oryctolagus cuniculus
EC: 2.6.1.52
Specific function: Catalyzes the reversible conversion of 3-phosphohydroxypyruvate to phosphoserine and of 3-hydroxy-2-oxo-4-phosphonooxybutanoate to phosphohydroxythreonine.
Domains: Aminotran_5 (PF00266)

Reactions
reaction R04173 (experimental data)
O-Phospho-4-hydroxy-L-threonine + Oxoglutaric acid = 2-Oxo-3-hydroxy-4-phosphobutanoic acid + Glutamic acid (experimental data; R05085)

Pathways
Biosynthesis of amino acids (map01230); Biosynthesis of cofactors (map01240); Carbon metabolism (map01200); Cysteine and methionine metabolism (map00270); Glycine, serine and threonine metabolism (map00260); L-serine biosynthesis; pyridoxine 5'-phosphate biosynthesis; Vitamin B6 metabolism (map00750)

Associated metabolites
D-Erythrose

Gene Ontology
Biological process: L-serine biosynthetic process
Molecular function: O-phospho-L-serine:2-oxoglutarate aminotransferase activity

References
PMID 2682527, PMID 3651428